# GPR50
Class: G protein-coupled receptor
Family: Class A Orphans with no pharmacology
Genes: human GPR50; mouse Gpr50; rat Gpr50

Ligands:
1. LittleLEN [Pcsk1n] (agonist; pEC50 7.3; human; PMID 41495223)